Timm8b (MGI:MGI:1353424)
Organism: Mus musculus
Type: Gene Ontology causal activity model

Other statements:
- Timm8b (located in mitochondrion (part of brain)) [high throughput direct assay: PMID 14651853]
- Timm8b (located in mitochondrion (part of heart)) [high throughput direct assay: PMID 14651853]
- Timm8b (located in mitochondrion (part of liver)) [high throughput direct assay: PMID 14651853]
- Timm8b (located in mitochondrion (part of metanephros)) [high throughput direct assay: PMID 14651853]
- Timm8b (located in mitochondrion) [high throughput direct assay: PMID 18614015]